Gm527 mouse PMID:37248637
Organism: Mus musculus
Type: Gene Ontology causal activity model
Gene products: Gm527

Steps, upstream to downstream:
1. activity of Gm527 [mutant phenotype: PMID 37248637]
   is causally upstream of or within step 2 (memory) [mutant phenotype: PMID 37248637]

2. memory
   occurs in: dentate gyrus [PMID 37248637]

3. activity of Gm527 [mutant phenotype: PMID 37248637]
   is causally upstream of or within step 4 (neurogenesis) [mutant phenotype: PMID 37248637]

4. neurogenesis
   occurs in: dentate gyrus [PMID 37248637]

5. activity of Gm527 [mutant phenotype: PMID 37248637]
   is causally upstream of or within step 6 (gene expression) [mutant phenotype: PMID 37248637]

6. gene expression
   occurs in: dentate gyrus [PMID 37248637]

7. activity of Gm527 [mutant phenotype: PMID 37248637]
   is causally upstream of or within, positive effect (+) step 8 (adenylate cyclase-activating dopamine receptor signaling pathway) [mutant phenotype: PMID 37248637]

8. adenylate cyclase-activating dopamine receptor signaling pathway
   occurs in: dentate gyrus [PMID 37248637]

9. activity of Gm527 [mutant phenotype: PMID 37248637]
   is causally upstream of or within, positive effect (+) step 10 (NMDA selective glutamate receptor signaling pathway) [mutant phenotype: PMID 37248637]

10. NMDA selective glutamate receptor signaling pathway
   occurs in: dentate gyrus [PMID 37248637]